chicoric acid
Caenorhabditis elegans, Comparative Toxicogenomics Database, MeSH C100435

Effects on cell and tissue processes:
- chicoric acid affects determination of adult lifespan (PMID 24244361)
